11alpha-Hydroxyandrosta-1,4-diene-3,17-dione
KEGG compound C14587

Properties:
Formula: C19H24O3
Exact mass: 300.1725
Mol weight: 300.39

Cross-references:
CAS: 7801-18-5
PubChem: 17395587
ChEBI: 34139
J-GLOBAL: J268.701A
